Curated chemical-gene interactions, Comparative Toxicogenomics Database
Organism: organism not stated

The compound binds to protein:
- ADGRL1 (PMID 21116493)
- NRXN1 (PMID 9430716)

Compound: alpha-latrotoxin (MeSH C020763)
